One subsystem of iECIAI1_1343, a genome-scale metabolic model of Escherichia coli IAI1: 116 reactions and 74 genes.
The model file names no subsystems; reactions are grouped by the subsystem or pathway that their identifiers have in BiGG, VMH, KEGG or MetaCyc, so a group may be only a fragment of its pathway.

reaction | equation | compartment | EC | gene rule | PMID
Silver transport out via proton antiport | Silver [cytosol] + H+ [extracellular space] => Silver [extracellular space] + H+ [cytosol] | several | - | cusC and cusF and cusB and cusA | -
Aerobactin reductase | 2 Aerobactin + FADH2 => 2 Aerobactin minus Fe3 + FAD + 2 Fe2+ + 2 H+ | cytosol | - | - | -
Aerobactin secretion (to periplasm) | Aerobactin minus Fe3 [cytosol] + H+ [periplasm] => Aerobactin minus Fe3 [periplasm] + H+ [cytosol] | several | - | - | -
Iron (Fe+2) transport out via proton antiport (periplasm) | Fe2+ [cytosol] + H+ [periplasm] => Fe2+ [periplasm] + H+ [cytosol] | several | - | fieF | -
Ferroxidase | 4 Fe2+ + 4 H+ + O2 => 4 Iron (Fe3+) + 2 H2O | periplasm | 1.16.3.1 | cueO | -
Iron (III) transport via ABC system (periplasm to cytoplasm) | ATP C10H12N5O13P3 [cytosol] + Iron (Fe3+) [periplasm] + H2O [cytosol] => ADP C10H12N5O10P2 [cytosol] + Iron (Fe3+) [cytosol] + H+ [cytosol] + Phosphate [cytosol] | several | 3.6.3.30 | - | -
Iron (II) transport via ABC system (periplasm) | ATP C10H12N5O13P3 [cytosol] + Fe2+ [periplasm] + H2O [cytosol] => ADP C10H12N5O10P2 [cytosol] + Fe2+ [cytosol] + H+ [cytosol] + Phosphate [cytosol] | several | - | feoB | -
Iron (II) transport in via proton symport (periplasm) | Fe2+ [periplasm] + H+ [periplasm] => Fe2+ [cytosol] + H+ [cytosol] | several | - | mntH | -
Iron (+2) transport in via permease (no H+) | Fe2+ [periplasm] => Fe2+ [cytosol] | several | - | ygiE | -
Aerobactin reductase | 2 Aerobactin + Reduced FMN => 2 Aerobactin minus Fe3 + 2 Fe2+ + FMN C17H19N4O9P + 2 H+ | cytosol | - | - | -
Aerobactin reductase | 2 Aerobactin + Reduced riboflavin => 2 Aerobactin minus Fe3 + 2 Fe2+ + 2 H+ + Riboflavin C17H20N4O6 | cytosol | - | - | -
Aerobactin Fe-loading reaction (spontaneous) | Aerobactin minus Fe3 + Iron (Fe3+) => Aerobactin | extracellular space | - | none (spontaneous) | -
Calcium (Ca+2) transport out via proton antiport (periplasm) | Calcium [cytosol] + H+ [periplasm] => Calcium [periplasm] + H+ [cytosol] | several | - | chaA | -
Calcium / sodium antiporter (1:1) | Calcium [cytosol] + Sodium [periplasm] <=> Calcium [periplasm] + Sodium [cytosol] | several | - | yrbG | -
Coprogen(Fe(III)) reductase | 2 Coprogen + FADH2 => 2 Coprogen unloaded (no Fe(III)) + FAD + 2 Fe2+ + 2 H+ | cytosol | - | - | -
Coprogen unloaded secretion | Coprogen unloaded (no Fe(III)) [cytosol] + H+ [periplasm] => Coprogen unloaded (no Fe(III)) [periplasm] + H+ [cytosol] | several | - | - | -
Coprogen unloaded secretion (extracellular) | Coprogen unloaded (no Fe(III)) [periplasm] + H+ [periplasm] => Coprogen unloaded (no Fe(III)) [extracellular space] + H+ [cytosol] | several | - | - | -
Coprogen Fe-loading reaction (spontaneaous) | Coprogen unloaded (no Fe(III)) + Iron (Fe3+) => Coprogen | extracellular space | - | none (spontaneous) | -
Coprogen(Fe(III)) reductase | 2 Coprogen + Reduced FMN => 2 Coprogen unloaded (no Fe(III)) + 2 Fe2+ + FMN C17H19N4O9P + 2 H+ | cytosol | - | - | -
Coprogen(Fe(III)) reductase | 2 Coprogen + Reduced riboflavin => 2 Coprogen unloaded (no Fe(III)) + 2 Fe2+ + 2 H+ + Riboflavin C17H20N4O6 | cytosol | - | - | -
Chloride transport out via proton antiport (2:1) (periplasm) | 2 Chloride [periplasm] + H+ [cytosol] => 2 Chloride [cytosol] + H+ [periplasm] | several | - | clcA or clcB | -
Copper (Cu +1) ABC transporter (periplasm) | ATP C10H12N5O13P3 [cytosol] + Cu+ [cytosol] + H2O [cytosol] => ADP C10H12N5O10P2 [cytosol] + Cu+ [periplasm] + H+ [cytosol] + Phosphate [cytosol] | several | 3.6.3.54 | copA | -
Cuprous Oxidase (Cu+1) | 4 Cu+ + 4 H+ + O2 => 4 Copper + 2 H2O | periplasm | 1.16.3 | cueO | -
Copper transport in via permease (no H+) | Copper [periplasm] => Copper [cytosol] | several | - | ygiE | -
Copper (Cu+2) ABC transporter (periplasm) | ATP C10H12N5O13P3 [cytosol] + Copper [cytosol] + H2O [cytosol] => ADP C10H12N5O10P2 [cytosol] + Copper [periplasm] + H+ [cytosol] + Phosphate [cytosol] | several | 3.6.3.4 | zntA | -
Cyanide sulfurtransferase (periplasmic) | Hydrogen cyanide + Thiosulfate => H+ + Sulfite + Thiocyanate | periplasm | 2.8.1.1 | pspE | -
Ferric-dicitrate transport via ABC system (periplasm) | ATP C10H12N5O13P3 [cytosol] + Fe(III)hydroxamate [periplasm] + H2O [cytosol] => ADP C10H12N5O10P2 [cytosol] + Fe(III)hydroxamate [cytosol] + H+ [cytosol] + Phosphate [cytosol] | several | - | fhuB and fhuC and fhuD | -
Fe(III)hydroxamate reductase | FADH2 + 2 Fe(III)hydroxamate => FAD + 2 Fe2+ + 2 Fe(III)hydoxamate, unloaded + 2 H+ | cytosol | - | - | -
Fe(III)hydroxamate unloaded secretion | Fe(III)hydoxamate, unloaded [cytosol] + H+ [periplasm] => Fe(III)hydoxamate, unloaded [periplasm] + H+ [cytosol] | several | - | - | -
Fe(III)hydroxamate unloaded secretion (extracellular) | Fe(III)hydoxamate, unloaded [periplasm] + H+ [periplasm] => Fe(III)hydoxamate, unloaded [extracellular space] + H+ [cytosol] | several | - | - | -
Fe(III) hydroxamate Fe-loading reaction (spontaneaous) | Iron (Fe3+) + Fe(III)hydoxamate, unloaded => Fe(III)hydroxamate | extracellular space | - | none (spontaneous) | -
Fe(III)hydroxamate reductase | 2 Fe(III)hydroxamate + Reduced FMN => 2 Fe2+ + 2 Fe(III)hydoxamate, unloaded + FMN C17H19N4O9P + 2 H+ | cytosol | - | - | -
Fe(III)hydroxamate reductase | 2 Fe(III)hydroxamate + Reduced riboflavin => 2 Fe2+ + 2 Fe(III)hydoxamate, unloaded + 2 H+ + Riboflavin C17H20N4O6 | cytosol | - | - | -
Ferrichrome transport via ABC system (periplasm) | ATP C10H12N5O13P3 [cytosol] + Ferrichrome [periplasm] + H2O [cytosol] => ADP C10H12N5O10P2 [cytosol] + Ferrichrome [cytosol] + H+ [cytosol] + Phosphate [cytosol] | several | 3.6.3.34 | fhuB and fhuC and fhuD | -
Ferrichrome reductase | FADH2 + 2 Ferrichrome => FAD + 2 Fe2+ + 2 Ferrichrome minus Fe(III) + 2 H+ | cytosol | - | - | -
Ferrichrome (minus Fe) secretion (to periplasm) | Ferrichrome minus Fe(III) [cytosol] + H+ [periplasm] => Ferrichrome minus Fe(III) [periplasm] + H+ [cytosol] | several | - | - | -
Ferrichrome (minus Fe) secretion (to extracellular) | Ferrichrome minus Fe(III) [periplasm] + H+ [periplasm] => Ferrichrome minus Fe(III) [extracellular space] + H+ [cytosol] | several | - | - | -
Ferrichrome Fe(III)-loading reaction (spontaneous) | Iron (Fe3+) + Ferrichrome minus Fe(III) => Ferrichrome | extracellular space | - | none (spontaneous) | -
Ferrichrome reductase | 2 Ferrichrome + Reduced FMN => 2 Fe2+ + 2 Ferrichrome minus Fe(III) + FMN C17H19N4O9P + 2 H+ | cytosol | - | - | -
Ferrichrome reductase | 2 Ferrichrome + Reduced riboflavin => 2 Fe2+ + 2 Ferrichrome minus Fe(III) + 2 H+ + Riboflavin C17H20N4O6 | cytosol | - | - | -
Fe-enterobactin transport via ABC system (periplasm) | ATP C10H12N5O13P3 [cytosol] + Fe-enterobactin [periplasm] + H2O [cytosol] => ADP C10H12N5O10P2 [cytosol] + Fe-enterobactin [cytosol] + H+ [cytosol] + Phosphate [cytosol] | several | 3.6.3.34 | fepB and fepC and fepD and fepG | -
Enterochelin Esterase (Fe containing) | Fe-enterobactin + 3 H2O => 3 2,3-dihydroxybenzoylserine + Iron (Fe3+) + 3 H+ | cytosol | - | fes | -
Fe-enterobactin reduction (Fe(III)-unloading) | FADH2 + 2 Fe-enterobactin => 2 Enterochelin + FAD + 2 Fe2+ + 2 H+ | cytosol | - | - | -
Enterochelin Esterase | Enterochelin + 3 H2O => 3 2,3-dihydroxybenzoylserine + 3 H+ | cytosol | 3.1.1 | fes | -
Enterobactin hydrolase | Enterochelin + H2O => 2-3-dihydroxybenzoylserine trimer | cytosol | - | fes | -
Fe-enterobactin reduction (Fe(III)-unloading) | 2 Fe-enterobactin + Reduced FMN => 2 Enterochelin + 2 Fe2+ + FMN C17H19N4O9P + 2 H+ | cytosol | - | - | -
Fe-enterobactin reduction (Fe(III)-unloading) | 2 Fe-enterobactin + Reduced riboflavin => 2 Enterochelin + 2 Fe2+ + 2 H+ + Riboflavin C17H20N4O6 | cytosol | - | - | -
Enterochelin transport (secretion periplasm) | Enterochelin [periplasm] + H+ [periplasm] => Enterochelin [extracellular space] + H+ [cytosol] | several | - | tolC | -
Enterobactin Fe(III) binding (spontaneous) | Enterochelin + Iron (Fe3+) => Fe-enterobactin | extracellular space | - | none (spontaneous) | -
Ferroxamine transport via ABC system (periplasm) | ATP C10H12N5O13P3 [cytosol] + Generic ferrioxamine-Fe-III [periplasm] + H2O [cytosol] => ADP C10H12N5O10P2 [cytosol] + Generic ferrioxamine-Fe-III [cytosol] + H+ [cytosol] + Phosphate [cytosol] | several | - | fhuB and fhuC and fhuD | -
Ferroxamine reductase | FADH2 + 2 Generic ferrioxamine-Fe-III => FAD + 2 Fe2+ + 2 Ferroxamine minus Fe(3) + 2 H+ | cytosol | - | fhuF | -
Ferroxamine (minus Fe3) secretion (to periplasm) | Ferroxamine minus Fe(3) [cytosol] + H+ [periplasm] => Ferroxamine minus Fe(3) [periplasm] + H+ [cytosol] | several | - | - | -
Ferroxamine (minus Fe3) secretion (to extracellular) | Ferroxamine minus Fe(3) [periplasm] + H+ [periplasm] => Ferroxamine minus Fe(3) [extracellular space] + H+ [cytosol] | several | - | - | -
Ferroxamine Fe3-loading reaction (spontaneous) | Iron (Fe3+) + Ferroxamine minus Fe(3) => Generic ferrioxamine-Fe-III | extracellular space | - | none (spontaneous) | -
Ferroxamine reductase | 2 Generic ferrioxamine-Fe-III + Reduced FMN => 2 Fe2+ + 2 Ferroxamine minus Fe(3) + FMN C17H19N4O9P + 2 H+ | cytosol | - | fhuF | -
Ferroxamine reductase | 2 Generic ferrioxamine-Fe-III + Reduced riboflavin => 2 Fe2+ + 2 Ferroxamine minus Fe(3) + 2 H+ + Riboflavin C17H20N4O6 | cytosol | - | fhuF | -
Hydrogen sulfide oxidation | Hydrogen sulfide + 2 O2 => 2 H+ + Sulfate | cytosol | - | - | -
Mercury (Hg+2) ABC transporter (periplasm) | ATP C10H12N5O13P3 [cytosol] + H2O [cytosol] + Mercury charged 2 Hg [cytosol] => ADP C10H12N5O10P2 [cytosol] + H+ [cytosol] + Mercury charged 2 Hg [periplasm] + Phosphate [cytosol] | several | - | zntA | -
Mercury (Hg+2) transport out via proton antiport (periplasm) | H+ [periplasm] + Mercury charged 2 Hg [cytosol] => H+ [cytosol] + Mercury charged 2 Hg [periplasm] | several | - | fieF | -
FMNH2-dependent monooxygenase | Reduced FMN + Isethionic acid + O2 => FMN C17H19N4O9P + Glycolaldehyde + H2O + H+ + Sulfite | cytosol | 1.14.14.5 | ssuD | -
FMNH2-dependent monooxygenase (methanesulfonate) | Reduced FMN + Methanesulfonate + O2 => Formaldehyde + FMN C17H19N4O9P + H2O + H+ + Sulfite | cytosol | 1.14.14.34, 1.14.14.5 | ssuD | -
FMNH2-dependent monooxygenase (ethanesulfonate) | Ethanesulfonate + Reduced FMN + O2 => Acetaldehyde + FMN C17H19N4O9P + H2O + H+ + Sulfite | cytosol | - | ssuD | -
Magnesium (Mg+2) transport in/out via proton antiport (periplasm) | 2 H+ [cytosol] + Magnesium [periplasm] <=> 2 H+ [periplasm] + Magnesium [cytosol] | several | - | - | -
Magnesium (+2) transport in via diffusion | Magnesium [periplasm] => Magnesium [cytosol] | several | - | corA | -
Magnesium (Mg+2) ABC transporter (ubtake, periplasm) | ATP C10H12N5O13P3 [cytosol] + H2O [cytosol] + Magnesium [periplasm] => ADP C10H12N5O10P2 [cytosol] + H+ [cytosol] + Magnesium [cytosol] + Phosphate [cytosol] | several | 3.6.3.2 | mgtA | -
FMNH2-dependent monooxygenase (butanesulfonate) | Butanesulfonate + Reduced FMN + O2 => Butanal C4H8O + FMN C17H19N4O9P + H2O + H+ + Sulfite | cytosol | 1.14.14.5 | ssuD | -
FMNH2-dependent monooxygenase (sulfoacetate) | Reduced FMN + O2 + Sulfoacetate => FMN C17H19N4O9P + Glyoxylate + H2O + H+ + Sulfite | cytosol | - | ssuD | -
Molybdate transport via ABC system (periplasm) | ATP C10H12N5O13P3 [cytosol] + H2O [cytosol] + Molybdate [periplasm] => ADP C10H12N5O10P2 [cytosol] + H+ [cytosol] + Molybdate [cytosol] + Phosphate [cytosol] | several | 3.6.3.29 | (modA and modB and modC) or (cysA and cysU and cysW and sbp) or (cysA and cysP and cysU and cysW) | -
Sodium proton antiporter (H:NA is 1.5) (periplasm) | 3 H+ [periplasm] + 2 Sodium [cytosol] => 3 H+ [cytosol] + 2 Sodium [periplasm] | several | - | nhaB | -
Sodium proton antiporter (H:NA is 2) (periplasm) | 2 H+ [periplasm] + Sodium [cytosol] => 2 H+ [cytosol] + Sodium [periplasm] | several | - | nhaA | -
Sodium transport out via proton antiport (cytoplasm to periplasm) | H+ [periplasm] + Sodium [cytosol] => H+ [cytosol] + Sodium [periplasm] | several | - | cmr or chaA | -
Ammonia reversible transport (periplasm) | Ammonium [periplasm] <=> Ammonium [cytosol] | several | - | amtB (can also be spontaneous) | -
Ferric 2,3-dihydroxybenzoylserine transport via ABC system (periplasm) | ATP C10H12N5O13P3 [cytosol] + Ferric 2,3-dihydroxybenzoylserine [periplasm] + H2O [cytosol] => ADP C10H12N5O10P2 [cytosol] + Ferric 2,3-dihydroxybenzoylserine [cytosol] + H+ [cytosol] + Phosphate [cytosol] | several | - | fepB and fepC and fepD and fepG | -
Release of Fe(III) from ferric 2,3-dihydroxybenzoylserine | Ferric 2,3-dihydroxybenzoylserine => 2,3-dihydroxybenzoylserine + Iron (Fe3+) | cytosol | - | - | -
Nitrious oxide transport (diffusion) | Nitrous oxide [periplasm] <=> Nitrous oxide [cytosol] | several | - | none (spontaneous) | -
NO transport (diffusion) | Nitric oxide [periplasm] <=> Nitric oxide [cytosol] | several | - | none (spontaneous) | -
O2 transport via diffusion (periplasm) | O2 [periplasm] <=> O2 [cytosol] | several | - | none (spontaneous) | -
Selenate transport via proton symport (periplasm) | 2 H+ [periplasm] + Selenate [periplasm] => 2 H+ [cytosol] + Selenate [cytosol] | several | - | cysA and cysP and cysU and cysW | -
Selenate reductase | Menaquinol 8 + Selenate => H2O + Menaquinone 8 + Selenite | cytosol | - | ynfE and ynfF and ynfG and ynfH | -
Selenate glutathione reductase | 4 Reduced glutathione + 2 H+ + Selenite => Selenodiglutathione + Oxidized glutathione + 3 H2O | cytosol | - | - | -
Selenate glutathione reductase II | Selenodiglutathione + H+ + NADPH => Glutathiolselenolate + Reduced glutathione + NADP+ | cytosol | - | - | -
Selenate glutathione reductase III | Glutathiolselenolate + NADPH => Reduced glutathione + NADP+ + Selenide | cytosol | - | - | -
Arsenate reductase | Arsenate + 2 Reduced glutathione => Arsenite + Oxidized glutathione + H2O | cytosol | 1.20.4.1 | arsC and grxB | -
Selenite transport via proton symport (periplasm) | H+ [periplasm] + Selenite [periplasm] => H+ [cytosol] + Selenite [cytosol] | several | - | cysA and cysP and cysU and cysW | -
SO2 transport via diffusion (periplasm) | Sulfur dioxide [periplasm] <=> Sulfur dioxide [cytosol] | several | - | none (spontaneous) | -
Sulfate transport in via proton symport (periplasm to cytoplasm) | H+ [periplasm] + Sulfate [periplasm] => H+ [cytosol] + Sulfate [cytosol] | several | - | ychM | -
Sulfate transport via ABC system (periplasm) | ATP C10H12N5O13P3 [cytosol] + H2O [cytosol] + Sulfate [periplasm] => ADP C10H12N5O10P2 [cytosol] + H+ [cytosol] + Phosphate [cytosol] + Sulfate [cytosol] | several | 3.6.3.25 | (cysA and cysP and cysU and cysW) or (modA and modB and modC) or (cysA and cysU and cysW and sbp) | -
Thiosulfate transport via ABC system (periplasm) | ATP C10H12N5O13P3 [cytosol] + H2O [cytosol] + Thiosulfate [periplasm] => ADP C10H12N5O10P2 [cytosol] + H+ [cytosol] + Phosphate [cytosol] + Thiosulfate [cytosol] | several | 3.6.3.25 | (cysA and cysP and cysU and cysW) or (cysA and cysU and cysW and sbp) | -
Tungstate transport via ABC system (periplasm) | ATP C10H12N5O13P3 [cytosol] + H2O [cytosol] + Tungstate [periplasm] => ADP C10H12N5O10P2 [cytosol] + H+ [cytosol] + Phosphate [cytosol] + Tungstate [cytosol] | several | 3.6.3.55 | modA and modB and modC | -
Salmochelin S4 Fe III binding spontaneous | Iron (Fe3+) + Salmochelin-S4 => Salmochelin-S4-Fe-III | extracellular space | - | none (spontaneous) | -
Salmochelin S4 Fe III transport via ABC system periplasm | ATP C10H12N5O13P3 [cytosol] + H2O [cytosol] + Salmochelin-S4-Fe-III [periplasm] => ADP C10H12N5O10P2 [cytosol] + H+ [cytosol] + Phosphate [cytosol] + Salmochelin-S4-Fe-III [cytosol] | several | - | fepB and fepC and fepD and fepG | -
Salmochelin s2 Fe III sequestration | Iron (Fe3+) + Salmochelin-S2 => Salmochelin-S2-Fe-III | extracellular space | - | none (spontaneous) | -
Salmochelin s2 Fe III transport via ABC system periplasm | ATP C10H12N5O13P3 [cytosol] + H2O [cytosol] + Salmochelin-S2-Fe-III [periplasm] => ADP C10H12N5O10P2 [cytosol] + H+ [cytosol] + Phosphate [cytosol] + Salmochelin-S2-Fe-III [cytosol] | several | - | fepB and fepC and fepD and fepG | -
Phosphate reversible transport via symport (periplasm) | H+ [periplasm] + Phosphate [periplasm] <=> H+ [cytosol] + Phosphate [cytosol] | several | - | pitB | -
Phosphate transport via ABC system (uptake, periplasm) | ATP C10H12N5O13P3 [cytosol] + H2O [cytosol] + Phosphate [periplasm] => ADP C10H12N5O10P2 [cytosol] + H+ [cytosol] + 2 Phosphate [cytosol] | several | 3.6.3.27 | pstA and pstB and pstC and pstS | -
Cadmium (Cd+2) ABC transporter (periplasm) | ATP C10H12N5O13P3 [cytosol] + Cadmium [cytosol] + H2O [cytosol] => ADP C10H12N5O10P2 [cytosol] + Cadmium [periplasm] + H+ [cytosol] + Phosphate [cytosol] | several | 3.6.3.46, 3.6.3.3 | zntA | -
Cadmium (+2) transport in via permease (no H+) | Cadmium [periplasm] => Cadmium [cytosol] | several | - | ygiE | -
Cadmium (Cd+2) transport out via proton antiport (periplasm) | Cadmium [cytosol] + H+ [periplasm] => Cadmium [periplasm] + H+ [cytosol] | several | - | fieF or zitB | -
Cobalt (Co+2) ABC transporter (periplasm) | ATP C10H12N5O13P3 [cytosol] + Co2+ [cytosol] + H2O [cytosol] => ADP C10H12N5O10P2 [cytosol] + Co2+ [periplasm] + H+ [cytosol] + Phosphate [cytosol] | several | - | zntA | -
Cobalt transport in via permease (no H+) | Co2+ [periplasm] => Co2+ [cytosol] | several | - | ygiE or corA | -
Cobalt (Co+2) transport out via proton antiport (periplasm) | Co2+ [cytosol] + H+ [periplasm] => Co2+ [periplasm] + H+ [cytosol] | several | - | zitB or fieF | -
Potassium ABC transporter (periplasm) | ATP C10H12N5O13P3 [cytosol] + H2O [cytosol] + Potassium [periplasm] => ADP C10H12N5O10P2 [cytosol] + H+ [cytosol] + Potassium [cytosol] + Phosphate [cytosol] | several | 3.6.3.10, 3.6.3.12 | kdpA and kdpB and kdpC | -
Potassium transport out via proton antiport (periplasm) | H+ [periplasm] + Potassium [cytosol] => H+ [cytosol] + Potassium [periplasm] | several | - | chaA or cmr or kefB or kefC | -
Potassium transport in via proton symport (periplasm) | H+ [periplasm] + Potassium [periplasm] => H+ [cytosol] + Potassium [cytosol] | several | - | (sapD and trkA and trkH) or kch or trkD | -
Manganese (Mn+2) transport out via proton antiport (periplasm) | H+ [periplasm] + Manganese [cytosol] => H+ [cytosol] + Manganese [periplasm] | several | - | fieF or zitB | -
Manganese transport in via permease (no H+) | Manganese [periplasm] => Manganese [cytosol] | several | - | ygiE | -
Nickle (Ni+2) ABC transporter (periplasm) | ATP C10H12N5O13P3 [cytosol] + H2O [cytosol] + Nickel [cytosol] => ADP C10H12N5O10P2 [cytosol] + H+ [cytosol] + Nickel [periplasm] + Phosphate [cytosol] | several | 3.6.3.24 | zntA | -
Nickel (+2) transport in via permease (no H+) | Nickel [periplasm] => Nickel [cytosol] | several | - | corA | -
Nickle (Ni+2) transport out via proton antiport (periplasm) | H+ [periplasm] + Nickel [cytosol] => H+ [cytosol] + Nickel [periplasm] | several | - | fieF or zitB | -
Nickel transport via ABC system (uptake, periplasm) | ATP C10H12N5O13P3 [cytosol] + H2O [cytosol] + Nickel [periplasm] => ADP C10H12N5O10P2 [cytosol] + H+ [cytosol] + Nickel [cytosol] + Phosphate [cytosol] | several | 3.6.3.24 | (nikA and nikB and nikC and nikD and nikE) or mgtA | -
Nitrite transport in via proton symport, reversible (periplasm) | H+ [periplasm] + Nitrite [periplasm] <=> H+ [cytosol] + Nitrite [cytosol] | several | - | nirC or narK | -
Nitrate transport in via nitrite antiport (periplasm) | Nitrite [cytosol] + Nitrate [periplasm] => Nitrite [periplasm] + Nitrate [cytosol] | several | - | narK | -
Zinc (Zn+2) ABC transporter, efflux (periplasm) | ATP C10H12N5O13P3 [cytosol] + H2O [cytosol] + Zinc [cytosol] => ADP C10H12N5O10P2 [cytosol] + H+ [cytosol] + Phosphate [cytosol] + Zinc [periplasm] | several | 3.6.3.5 | zntA | -
Zinc transport in via permease (no H+) | Zinc [periplasm] => Zinc [cytosol] | several | - | ygiE | -
Zinc (Zn+2) transport out via proton antiport (periplasm) | H+ [periplasm] + Zinc [cytosol] => H+ [cytosol] + Zinc [periplasm] | several | - | fieF or zitB | -
Zinc (Zn+2) transport via ABC system (periplasm) | ATP C10H12N5O13P3 [cytosol] + H2O [cytosol] + Zinc [periplasm] => ADP C10H12N5O10P2 [cytosol] + H+ [cytosol] + Phosphate [cytosol] + Zinc [cytosol] | several | 3.6.3.5 | znuA and znuB and znuC | -

Subsystem: Inorganic Ion Transport and Metabolism